Regulon: yybP-ykoY regulon
Species: Clostridium phytofermentans ISDg
Database: RegPrecise 3
Regulator family: RF00080
Regulog: yybP-ykoY - Clostridiaceae
Regulator type: RNA regulatory element
Size: 3 genes in 3 operons
Method: comparative genomics reconstruction; positions are relative to the first gene's start codon

Regulated operons:
- atcL. Element: ATCCAGTATAGTGGG... at -437 (score 27.1). Genes: atcL: Calcium-transporting ATPase (EC 3.6.3.8).
- atcL. Element: TAAAATACTCGTGAG... at -321 (score 45.7). Genes: atcL: Calcium-transporting ATPase (EC 3.6.3.8).
- COG1971. Element: ATATCTACTGGTAAG... at -199 (score 43.6). Genes: COG1971: Putative membrane protein, COG1971.
